Poxviridae DNA-directed RNA polymerase 22 kDa subunit
KEGG ortholog K25277
Symbol: RPO22
EC: 2.7.7.6

Pathways
* RNA polymerase (map03020)
* Viral replication (map03240)
* Virion - Orthopoxvirus (map03268)

Functional classification
* KEGG Orthology (KO) > Brite Hierarchies > Viral protein families > Viral proteins
* Enzymes > 2. Transferases > 2.7  Transferring phosphorus-containing groups > 2.7.7  Nucleotidyltransferases > 2.7.7.6  DNA-directed RNA polymerase
* Viral proteins > dsDNA viruses > Poxviridae
* RNA polymerases [br01611.html] > RNA polymerases in prokaryotes and eukaryotes

Cross-references
* GO: 0003899

References
* Broyles SS and Moss B. Homology between RNA polymerases of poxviruses, prokaryotes, and eukaryotes: nucleotide sequence and transcriptional analysis of vaccinia virus genes encoding 147-kDa and 22-kDa subunits. Proc Natl Acad Sci U S A 83:3141-5 (1986) PMID:3517852
